Ank1 (MGI:MGI:88024)
Organism: Mus musculus
Type: Gene Ontology causal activity model

Annotated activities:
- Ank1 acts causally upstream of or within multicellular organismal-level iron ion homeostasis [PMID 23390527]
- Ank1 acts causally upstream of or within transmembrane transport [PMID 7492791]
- Ank1 acts causally upstream of or within erythrocyte development (results in development of erythrocyte) [PMID 2139228]
- Ank1 acts causally upstream of or within porphyrin-containing compound biosynthetic process (occurs in erythrocyte) [PMID 658175]
- Ank1 acts causally upstream of or within erythrocyte development [PMID 23390527]
- Ank1 has protein binding; input Slc4a1 [PMID 17715300]
Other statements:
- Ank1 (located in cortical cytoskeleton (part of erythrocyte)) [PMID 18723693]
- Ank1 (located in membrane (part of erythrocyte)) [PMID 18723693]
- Ank1 (located in spectrin-associated cytoskeleton (part of erythrocyte)) [PMID 6234993]